MNXR179103: transfer ribonucleate guanine N2-methyltransferase

Reaction: S-adenosyl-L-homocysteine + tRNA containing N2-methylguanine = S-adenosyl-L-methionine + tRNA-Holder
Not balanced or not checked.
Compounds:
- S-adenosyl-L-homocysteine (MNXM1102167; chebi:57856), C14H20N6O5S, charge 0, SMILES NC1=NC=NC2=C1N=CN2[C@@H]1O[C@H](CSCC[C@H]([NH3+])C(=O)[O-])[C@@H](O)[C@H]1O
- tRNA containing N2-methylguanine (MNXM6427; keggC:C04158), C21H32N5O20P3*2, charge 0, SMILES [*][C@@H]1O[C@H](COP(=O)(O)O[C@H]2[C@@H](O)[C@H](N3C=NC4=C3N=C(NC)NC4=O)O[C@@H]2COP(=O)(O)O[C@H]2[C@@H](O)[C@H]([*])O[C@@H]2COP(=O)(O)O)[C@@H](O)[C@H]1O
- S-adenosyl-L-methionine (MNXM1363767; chebi:59789), C15H23N6O5S, charge 1, SMILES C[S+](CC[C@H]([NH3+])C(=O)[O-])C[C@H]1O[C@@H](N2C=NC3=C2N=CN=C3N)[C@H](O)[C@@H]1O
- tRNA-Holder (MNXM722275; seedM:cpd28567), C15H21O19P3*5, charge -3, SMILES [*]O[C@H]1[C@@H](O)[C@H]([*])O[C@@H]1COP(=O)([O-])O[C@H]1[C@@H](O)[C@H]([*])O[C@@H]1COP(=O)([O-])O[C@H]1[C@@H](O)[C@H]([*])O[C@@H]1COP(=O)([O-])O[*]
EC numbers: 2.1.1.32 (Transferred entry: 2.1.1.213, 2.1.1.214, 2.1.1.215 and 2.1.1.216)

The same reaction in each source database:
- ModelSEED rxn29932 (transfer ribonucleate guanine N2-methyltransferase; S-adenosyl-L-methionine:tRNA (guanine-2-N-)-methyltransferase; S-adenosyl-L-methionine:tRNA (guanine-N2-)-methyltransferase; TRNA-GUANINE-N2--METHYLTRANSFERASE-RXN.c; guanine-N2-methylase; tRNA (guanine-N2-)-methyltransferase; transfer RNA guanine 2-methyltransferase; transfer ribonucleate guanine 2-methyltransferase): S-Adenosyl-L-methionine + tRNA-Holder = S-Adenosyl-homocysteine + tRNA containing N2-methylguanine
- ModelSEED rxn38814 (transfer ribonucleate guanine N2-methyltransferase; S-adenosyl-L-methionine:tRNA (guanine-2-N-)-methyltransferase; S-adenosyl-L-methionine:tRNA (guanine-N2-)-methyltransferase; TRNA-GUANINE-N2--METHYLTRANSFERASE-RXN.e; guanine-N2-methylase; tRNA (guanine-N2-)-methyltransferase; transfer RNA guanine 2-methyltransferase; transfer ribonucleate guanine 2-methyltransferase): S-Adenosyl-L-methionine + tRNA-Holder = S-Adenosyl-homocysteine + tRNA containing N2-methylguanine
